Reaction: GDP (MNXM1103285) + G10526 (MNXM9326) = GDP-alpha-D-mannose (MNXM1104188) + G00005 (MNXM9296)
Not balanced or not checked.
Compounds:
- GDP (MNXM1103285; chebi:58189), C10H12N5O11P2, charge -3, SMILES NC1=NC2=C(N=CN2[C@@H]2O[C@H](COP(=O)([O-])OP(=O)([O-])[O-])[C@@H](O)[C@H]2O)C(=O)N1
- G10526 (MNXM9326; keggG:G10526)
- GDP-alpha-D-mannose (MNXM1104188; chebi:57527), C16H23N5O16P2, charge -2, SMILES NC1=NC2=C(N=CN2[C@@H]2O[C@H](COP(=O)([O-])OP(=O)([O-])O[C@H]3O[C@H](CO)[C@@H](O)[C@H](O)[C@@H]3O)[C@@H](O)[C@H]2O)C(=O)N1
- G00005 (MNXM9296; keggG:G00005)

The same reaction in each source database:
- ModelSEED: GDP-mannose + G00005 = GDP + G10526

Names: glycosyl transferase; group 1  [SP:A8JCS3_CHLRE]; R_R06127_c; glycosyl transferase; group 1 [SP:A8JCS3_CHLRE]

Source identifiers: ModelSEED rxn34317
MetaNetX MNXR180634
